MupW-Product (cpd36128) in ModelSEED biochemistry

formula C31H52N3O15PR2S, charge 0; SMILES *[NH2+][C@@H](COP(=O)([O-])OCC(C)(C)[C@@H](O)C(=O)NCCC(=O)NCCSC(=O)/C=C(\C)C[C@@H]1OC[C@](O)(CC2OC2[C@@H](C)[C@H](C)O)[C@@H](O)[C@H]1O)C(*)=O

Synonyms: a (2E)-3-methyl-4-[(2S,3R,4S,5R)-3,4,5-trihydroxy-5-({3-[(2S,3S)-3-hydroxybutan-2-yl]oxiran-2-yl}methyl)oxan-2-yl]but-2-enoyl-[acp]

MetaCyc MupW-Product

Formed in:
- O2 + MmpE-Product <=> H2O + MupW-Product (rxn40533, EC 1.13.12.-)
Consumed in:
- H2O + MupW-Product + 9-Hydroxynonanoyl-ACP <=> H+ + 2 ACP + pseudomonate B (rxn48344)